varespladib methyl
Laticauda semifasciata, Comparative Toxicogenomics Database, MeSH C545088

Effects on cell and tissue processes:
- varespladib methyl results in decreased phospholipase A2 activity (PMID 27571102)
